# yihLM

Organism: Escherichia coli K-12 MG1655
Source: RegulonDB 14.5
Location: 4060447-4062145, forward strand
Promoter sequences: the transcription start is the capital letter

Genes in order:
1. yihL (b3872): putative DNA-binding transcriptional regulator YihL
2. yihM (b3873): putative TIM barrel domain-containing protein YihM

Transcription units:
- yihL, yihM. Weak evidence.
